Functional and structural organization of migratory mesenchymal cells
Remodeling Epithelial Cell Organization: Transitions Between Front–Rear and Apical–Basal Polarity. W. James Nelson. Cold Spring Harb Perspect Biol. 2009 Jul;1(1):a000513. PMC2742086, F2

Functional and structural organization of migratory mesenchymal cells. (A) Front–rear polarity overview. Migratory cells have a distinctive organization between the front of the cell (leading edge) and rear (uropod). Rho family GTPase activities have different functions in inducing actin polymerization at the leading edge (Cdc42, Rac1), and actomyosin contraction at the rear (RhoA). The centrosome, microtubules, and the secretory pathway (Golgi) are oriented toward the front of the cell. Endocytic and exocytic pathways are also oriented in the rear–front orientation, which allows internalization of integrins from the rear, and exocytosis and endocytosis of integrins in the front, all of which are required for cell migration. Phosphatidylinositides have a polarized distribution in the front–rear polarity. Polarity protein complexes are localized to the front of the cell (Scribble/DLG and PAR/aPKC). (B) Front–rear polarity signaling pathways. Polarity protein complexes (blue) are upstream and downstream of Rho small GTPases (Rac1 and Cdc42) and their downstream effectors (yellow) and end-point effects (white). For details, see text.

Automatic matches of the figure's words to Homo sapiens gene names (unchecked): CDC42, RAC1, RHOA, GSK3B, NUMB, APC
